Molecular mechanisms of ferroptosis
Navigating Transition Metal‐Dependent Cell Death: Mechanisms, Crosstalk, and Future Directions. Qinghang Song, et al. Adv Sci (Weinh). 2025 Dec;12(46). PMC12697847, F1

Molecular mechanisms of ferroptosis. The mechanism of ferroptosis involves three main pathways, including iron metabolism, lipid peroxidation, and antioxidant defense systems. Iron metabolism pathway: Transferrin‐bound Fe3+ enters cells via TFR1‐mediated endocytosis. In endosomes, STEAP proteins reduce Fe3+ to Fe2+, which is transported into the labile iron pool via DMT1 and TRPML1/2. Iron can be sequestered by ferritin or exported via FPN. The labile iron pool (Fe2+) participates in the Fenton reaction to induce Lipid‐OOH. The IRP proteins regulate cellular iron homeostasis by binding to IREs on target mRNAs, including FTL, FTH1, and FPN. The HSPB1‐mediated pathway and p62/Keap1/Nrf2/HO‐1 signaling cascade modulate iron homeostasis and heme metabolism. Ferritinophagy, mediated by NCOA4 and autophagy‐related proteins Atg5 and Atg7, releases iron from ferritin stores. Lipid peroxidation pathway: ACSL4 and LPCAT3 catalyze the incorporation of PUFA into PL‐PUFA. LOXs oxidize PL‐PUFAs, generating Lipid‐OOH that drive ferroptosis. SCD1 converts palmitate to MUFAs, providing a protective mechanism. Antioxidant defense systems: System Xc− (composed of SLC7A11 and SLC3A2) imports cystine in exchange for glutamate. Intracellular cystine is reduced to cysteine, which is a substrate for GSH synthesis. GSH is essential for GPX4 function, which reduces lipid peroxides to lipid alcohols. The transsulfuration pathway, involving CBS and CTH, provides an alternative cysteine source from methionine. Additional antioxidant systems include FSP1‐mediated reduction of CoQ10 to CoQ10H2 at the plasma membrane, and the NADPH‐dependent pathways involving TXNRD. Key regulatory proteins, including p53 and Nrf2, inhibit and activate System Xc−, respectively. Pharmacological modulators such as erastin, glutamate, sorafenib (system Xc− inhibitors), RSL3, ML162, and FIN56 (GPX4 inhibitors) can induce ferroptosis by disrupting these protective pathways

Possible Homo sapiens genes, matched automatically to the figure's text: TF, SLC7A11, SLC3A2, SLC39A14, CD36, RNF217, GLS, HMGCR, CTH, ACSL3, ACSL4, GPX4, LPCAT3, CBS, ATG5, ATG7, LOX
